MNXR170517: drimenol monooxygenase

Reaction: reduced [NADPH--hemoprotein reductase] + (5S,9S,10S)-drim-7-en-11-ol + O2 = oxidized [NADPH--hemoprotein reductase] + (5S,10S)-(9R)-7-drimene-11,12-diol + H2O
Not balanced or not checked.
Compounds:
- reduced [NADPH--hemoprotein reductase] (MNXM1090405; rheaG:11964)
- (5S,9S,10S)-drim-7-en-11-ol (MNXM5139; chebi:61148), C15H26O, charge 0, SMILES CC1=CC[C@H]2C(C)(C)CCC[C@]2(C)[C@H]1CO
- O2 (MNXM735438; chebi:15379), O2, charge 0, SMILES O=O
- oxidized [NADPH--hemoprotein reductase] (MNXM1090406; rheaG:11965)
- (5S,10S)-(9R)-7-drimene-11,12-diol (MNXM745665; chebi:138971), C15H26O2, charge 0, SMILES CC1(C)CCC[C@]2(C)[C@@H](CO)C(CO)=CC[C@@H]12
- H2O (WATER; mnx:WATER), H2O, charge 0, SMILES [H]O[H]
EC numbers: 1.14.14.72 (drimenol monooxygenase)

The same reaction in each source database:
- Rhea 55504: (5S,9S,10S)-drim-7-en-11-ol + reduced [NADPH--hemoprotein reductase] + O2 = (5S,10S)-(9R)-7-drimene-11,12-diol + oxidized [NADPH--hemoprotein reductase] + H2O + H(+)
